MNXR166553: reaction in the MetaNetX namespace

Reaction: reduced [NADPH--hemoprotein reductase] (MNXM1090405) + (-)-vetispiradiene (MNXM730755) + O2 (MNXM735438) = oxidized [NADPH--hemoprotein reductase] (MNXM1090406) + solavetivol (MNXM1371477) + H2O (WATER)
Not balanced or not checked.
Compounds:
- reduced [NADPH--hemoprotein reductase] (MNXM1090405; rheaG:11964)
- (-)-vetispiradiene (MNXM730755; chebi:46971), C15H24, charge 0, SMILES C=C(C)[C@@H]1CC[C@@]2(C1)C(C)=CCC[C@H]2C
- O2 (MNXM735438; chebi:15379), O2, charge 0, SMILES O=O
- oxidized [NADPH--hemoprotein reductase] (MNXM1090406; rheaG:11965)
- solavetivol (MNXM1371477; chebi:61307), C15H24O, charge 0, SMILES C=C(C)[C@@H]1CC[C@@]2(C1)C(C)=C[C@@H](O)C[C@H]2C
- H2O (WATER; mnx:WATER), H2O, charge 0, SMILES [H]O[H]

The same reaction in each source database:
- Rhea 28623: (-)-vetispiradiene + reduced [NADPH--hemoprotein reductase] + O2 = solavetivol + oxidized [NADPH--hemoprotein reductase] + H2O + H(+)
